The Escherichia coli Mu Phage Portal Protein 9 (PPP9) Family (TC 1.W.9)
============================================================

Transporter Classification Database family. Class 1: Channels/Pores; subclass 1.W: . Superfamily: Phage Portal Protein (PPP) Superfamily.

The Escherichia coli Mu Phage Portal Protein 9 (PPP9) Family The phage Mu protein forms the portal vertex of the capsid (Grimaud 1996). This portal plays critical roles in head assembly, genome packaging, neck/tail attachment, and genome ejection. The portal protein multimerizes as a single ring-shaped homododecamer arranged around a central channel (Grimaud and Toussaint 1998). and binds to the terminase subunits to form the packaging machine. It also acts as a linker between the capsid and tail and is required for attachment of the neck proteins to the capsid. The viral genome is injected through the host cell envelope using a cntractile tail mechanism (Morgan et al. 2002).